Caption: PD-1 blockade could result in the “in situ” expansion of tumor-specific T cell clones already within the tumor microenvironment (left). This expansion and activation is largely driven by PD-L1– and PD-L2–expressing dendritic cells in the tumor. Tumor-specific tumor-infiltrating lymphocytes (TILs) may represent naïve T cells or T cells that have already been “primed” to tumor antigen () before PD-1 pathway blockade. In addition, tumor antigen–containing DCs originating in the tumor pick up tumor antigens and traffic to the tumor-draining lymph nodes, where they present antigens either ineffectively or in a tolerogenic fashion to tumor-specific T cells. PD-1 blockade could act at this point, enhancing productive stimulation of tumor-specific T cells or partially reversing tolerance induction. Activated T cells enter the circulation by way of efferent lymphatics and then egress into tissues.
Paper: Neoadjuvant checkpoint blockade for cancer immunotherapy. Suzanne L. Topalian, et al. Science. ;367(6477):eaax0182. PMC7789854, Fig. 1
Pathway figure: Two potential mechanisms for the enhancement of systemic antitumor T cell immunity after neoadjuvant PD-1 blockade
